Additional players in the modulation of insect olfactory receptors response
Functional properties of insect olfactory receptors: ionotropic receptors and odorant receptors. Dieter Wicher, et al. Cell Tissue Res. 2021;383(1):7-19. PMC7873100, F5

Additional players in the modulation of insect olfactory receptors response. Several mechanisms add layers of complexity to the modulation of insect olfactory receptors. a Olfactory sensory neurons (OSNs) housed within the same sensillum can differ in their morphology and influence each other’s activity by means of ephaptic interactions (Zhang et al. ). b Modulation of olfactory receptors’ activity at the interface between the extracellular sensillum lymph and the cytoplasm. OR-ligand interactions are influenced by odor- and pheromone-binding proteins (OBPs and PBPs) and odor- or pheromone-degradating enzymes (ODEs, PDEs) (Larter et al. ; Leal ; Xiao et al. ). In addition, lipid-derived pheromones can require additional membrane proteins for efficient detection, such as SNMP1 (Gomez-Diaz et al. ). Activation of ORs and a subset of IRs, e.g., IR84a, increases the intracellular Ca2+ concentration ([Ca2+]i). In Or47b- or Ir84a-expressing OSNs this [Ca2+]i increase can sensitize the OSN in a CaM-dependent way through the DEG/ENaC channel PPK25 (Ng et al. ). Cytoplasmic Ca2+ can be sequestered in the mitochondria through the mitochondrial calcium uniporter (mCU), while Ca2+ can be release from this organelle through the mitochondrial permeability transition pore (mPTP) (Lucke et al. ). Moreover, cytoplasmic Ca2+ can be extruded through the Na+/Ca2+ exchanger (CALX) (Halty-deLeon et al. ). OR function and/or intracellular trafficking is also affected by other proteins, such as the ATP8B flippase, that is involved in maintaining the phospholipid asymmetry of the plasma membrane (Ha et al. ; Liu et al. ). c The endoplasmic reticulum (ER) instead plays a role in the adaptation after long-lasting stimuli. After an odor response, the opening of voltage-gated Ca2+ channels (VGCCs) at the presynaptic terminus can lead to the opening of ryanodine receptors (RyRs) and trigger a Ca2+-induced Ca2+ release (CICR). The resulting release of acetylcholine (ACh) stimulates the projection neuron's (PN) ACh receptors (AChRs) and may also activate—directly or indirectly—the release of GABA from associated local interneurons (LN). GABA release can in turn activate the OSN inositol 1,4,5-triphosphate receptors (IP3Rs) via the phospholipase C (PLC) pathway activated by GABAB receptors. The resulting Ca2+ release from the ER can activate RyRs and lead to an additional amplification of the signal through CICR (Murmu et al. , )
